CD180 antigen (gene CD180, UniProt Q99467, HMDBP13790); also called Lymphocyte antigen 64, Radioprotective 105 kDa protein

Organism: Homo sapiens
Specific function: May cooperate with MD-1 and TLR4 to mediate the innate immune response to bacterial lipopolysaccharide (LPS) in B-cells. Leads to NF-kappa-B activation. Also involved in the life/death decision of B-cells (By similarity).
Domains: LRR_1 (PF00560), LRR_8 (PF13855), LRR_11 (PF18831)

Associated metabolites
Lipopolysaccharide

Gene Ontology
Biological process: B cell proliferation involved in immune response; positive regulation of lipopolysaccharide-mediated signaling pathway; innate immune response; inflammatory response; cellular response to lipopolysaccharide
Cellular component: extracellular space; plasma membrane; extracellular matrix; integral to membrane

References
PMID 19159218, PMID 14702039, PMID 15489334, PMID 15340161, PMID 15372022, PMID 9763566, PMID 21959264, PMID 8975706